MNXR168789: [pyruvate, water dikinase] kinase

Reaction: [pyruvate, water dikinase] (MNXM1090310) + ADP (MNXM40333) = [pyruvate, water dikinase]-phosphate (MNXM1090311) + AMP (MNXM728294)
Not balanced or not checked.
Compounds:
- [pyruvate, water dikinase] (MNXM1090310; rheaG:11425)
- ADP (MNXM40333; chebi:456216), C10H12N5O10P2, charge -3, SMILES NC1=NC=NC2=C1N=CN2[C@@H]1O[C@H](COP(=O)([O-])OP(=O)([O-])[O-])[C@@H](O)[C@H]1O
- [pyruvate, water dikinase]-phosphate (MNXM1090311; rheaG:11426)
- AMP (MNXM728294; chebi:456215), C10H12N5O7P, charge -2, SMILES NC1=NC=NC2=C1N=CN2[C@@H]1O[C@H](COP(=O)([O-])[O-])[C@@H](O)[C@H]1O
EC numbers: 2.7.11.33 ([pyruvate, water dikinase] kinase)

The same reaction in each source database:
- Rhea 46020: [pyruvate, water dikinase] + ADP = [pyruvate, water dikinase]-phosphate + AMP + H(+)
